# yxiP to bglS operon

Organism: Bacillus subtilis 168
Source: SubtiWiki

Genes in order:
1. yxiP (BSU_39090): unknown
2. licT (BSU_39080): transcriptional antiterminator (BglG family)
3. bglS (BSU_39070): endo-beta-1,3-1,4 glucanase
